A drug

## Properties
* Formula: C13H16N4O
* Exact mass: 244.1324
* Mol weight: 244.29

## Efficacy
* Antineoplastic (enhancer), PARP inhibitor

## Targets
* PARP

## Pathways of the targets
* Apoptosis (hsa04210)
* Necroptosis (hsa04217)

## Class
* Antineoplastic
* DG02942  PARP inhibitor

Name of this drug: Veliparib (JAN/USAN/INN)
KEGG drug D09692

## Classification
* Anatomical Therapeutic Chemical (ATC) classification > L ANTINEOPLASTIC AND IMMUNOMODULATING AGENTS > L01 ANTINEOPLASTIC AGENTS > L01X OTHER ANTINEOPLASTIC AGENTS > L01XK Poly (ADP-ribose) polymerase (PARP) inhibitors > L01XK05 Veliparib
* Drug groups > Antineoplastic > DG02942  PARP inhibitor
* Target-based classification of drugs > Enzymes > Transferases (EC2) > Pentosyltransferases > PARP

## Comment
* ATC code: L01XK05

## Cross-references
* CAS: 912444-00-9
* PubChem: 124490432
* ChEBI: 62880
* PDB-CCD: 78P[PDBj]
* LigandBox: D09692
